Pathway figure: Detailed qualitative dynamic knowledge representation using a BioNetGen model of TLR-4 signaling and preconditioning
Paper: PMC2652645
Automatic matches of the figure's words to Homo sapiens gene names (unchecked): CD14, TLR4, MAL, MYD88, IRAK4, RP1, IRAK1, TRAF6, TNF
